A KEGG ortholog group

[Reactions catalysed]
- 2-Methylcitrate <=> 2-Methyl-trans-aconitate + H2O (R11263)

[Pathways]
- Propanoate metabolism (map00640)
- Metabolic pathways (map01100)
- Microbial metabolism in diverse environments (map01120)
- Carbon metabolism (map01200)

[Modules]
- Methylcitrate cycle (M00982)

[Functional classification]
- Enzymes > 4. Lyases > 4.2  Carbon-oxygen lyases > 4.2.1  Hydro-lyases > 4.2.1.117  2-methylcitrate dehydratase (2-methyl-trans-aconitate-forming)

Name of this ortholog: 2-methylcitrate dehydratase (2-methyl-trans-aconitate forming)
KEGG ortholog K20455
Symbol: acnD
EC: 4.2.1.117

[Genes in model organisms]
- Pseudomonas aeruginosa PAO1: PA0794

[Cross-references]
- COG: COG1048

[References]
- Grimek TL and Escalante-Semerena JC. The acnD genes of Shewenella oneidensis and Vibrio cholerae encode a new Fe/S-dependent 2-methylcitrate dehydratase enzyme that requires prpF function in vivo. J Bacteriol 186:454-62 (2004) doi:10.1128/JB.186.2.454-462.2004
- Garvey GS et al. The three-dimensional crystal structure of the PrpF protein of Shewanella oneidensis complexed with trans-aconitate: insights into its biological function. Protein Sci 16:1274-84 (2007) doi:10.1110/ps.072801907
